Left side:
- (3R)-hydroxy-(6Z,9Z,12Z,15Z,18Z,21Z)-tetracosahexaenoyl-CoA [(3R,6Z,9Z,12Z,15Z,18Z,21Z)-3-hydroxytetracosahexaenoyl-CoA(4−)]: CHEBI:229700; formula C45H66N7O18P3S, charge -4; SMILES CC/C=C\C/C=C\C/C=C\C/C=C\C/C=C\C/C=C\CC[C@@H](O)CC(=O)SCCNC(=O)CCNC(=O)[C@H](O)C(C)(C)COP(=O)([O-])OP(=O)([O-])OC[C@H]1O[C@@H](n2cnc3c(N)ncnc32)[C@H](O)[C@@H]1OP(=O)([O-])[O-]
- NAD(+) [NAD(1−)]: CHEBI:57540; formula C21H26N7O14P2, charge -1; SMILES NC(=O)c1ccc[n+]([C@@H]2O[C@H](COP(=O)([O-])OP(=O)([O-])OC[C@H]3O[C@@H](n4cnc5c(N)ncnc54)[C@H](O)[C@@H]3O)[C@@H](O)[C@H]2O)c1
Right side:
- 3-oxo-(6Z,9Z,12Z,15Z,18Z,21Z)-tetracosahexaenoyl-CoA [(6Z,9Z,12Z,15Z,18Z,21Z)-3-oxotetracosahexaenoyl-CoA(4−)]: CHEBI:74304; formula C45H64N7O18P3S, charge -4; SMILES CC/C=C\C/C=C\C/C=C\C/C=C\C/C=C\C/C=C\CCC(=O)CC(=O)SCCNC(=O)CCNC(=O)[C@H](O)C(C)(C)COP(=O)([O-])OP(=O)([O-])OC[C@H]1O[C@@H](n2cnc3c(N)ncnc32)[C@H](O)[C@@H]1OP(=O)([O-])[O-]
- NADH [NADH(2−)]: CHEBI:57945; formula C21H27N7O14P2, charge -2; SMILES NC(=O)C1=CN([C@@H]2O[C@H](COP(=O)([O-])OP(=O)([O-])OC[C@H]3O[C@@H](n4cnc5c(N)ncnc54)[C@H](O)[C@@H]3O)[C@@H](O)[C@H]2O)C=CC1
- H(+) [hydron]: CHEBI:15378; formula H, charge 1; SMILES [H+]
Reaction SMILES (left to right): CC/C=C\C/C=C\C/C=C\C/C=C\C/C=C\C/C=C\CC[C@@H](O)CC(=O)SCCNC(=O)CCNC(=O)[C@H](O)C(C)(C)COP(=O)([O-])OP(=O)([O-])OC[C@H]1O[C@@H](N2C=NC3=C2N=CN=C3N)[C@H](O)[C@@H]1OP(=O)([O-])[O-].NC(=O)C1=CC=C[N+]([C@@H]2O[C@H](COP(=O)([O-])OP(=O)([O-])OC[C@H]3O[C@@H](N4C=NC5=C4N=CN=C5N)[C@H](O)[C@@H]3O)[C@@H](O)[C@H]2O)=C1>>CC/C=C\C/C=C\C/C=C\C/C=C\C/C=C\C/C=C\CCC(=O)CC(=O)SCCNC(=O)CCNC(=O)[C@H](O)C(C)(C)COP(=O)([O-])OP(=O)([O-])OC[C@H]1O[C@@H](N2C=NC3=C2N=CN=C3N)[C@H](O)[C@@H]1OP(=O)([O-])[O-].NC(=O)C1=CN([C@@H]2O[C@H](COP(=O)([O-])OP(=O)([O-])OC[C@H]3O[C@@H](N4C=NC5=C4N=CN=C5N)[C@H](O)[C@@H]3O)[C@@H](O)[C@H]2O)C=CC1.[H+]
Status: preliminary, chemically balanced.

Enzymes curated in Swiss-Prot (3 proteins, 3 organisms):
- Homo sapiens (Human): HSD17B4, Peroxisomal multifunctional enzyme type 2 (P51659; physiological direction left-to-right; curator inference; PMID:11734571)
- Mus musculus (Mouse): Hsd17b4, Peroxisomal multifunctional enzyme type 2 (P51660; physiological direction left-to-right; by similarity)
- Rattus norvegicus (Rat): Hsd17b4, Peroxisomal multifunctional enzyme type 2 (P97852; physiological direction left-to-right; by similarity)

Literature: PMID:10903473, PMID:35951481

These participants make up RHEA:79191: (3R)-hydroxy-(6Z,9Z,12Z,15Z,18Z,21Z)-tetracosahexaenoyl-CoA + NAD(+) = 3-oxo-(6Z,9Z,12Z,15Z,18Z,21Z)-tetracosahexaenoyl-CoA + NADH + H(+)
Gene Ontology function: GO:0106386 (3R)-3-hydroxyacyl-CoA dehydrogenase (NAD+) activity
Specific form of: a very-long-chain (3R)-3-hydroxyacyl-CoA + NAD(+) = a very-long-chain 3-oxoacyl-CoA + NADH + H(+) (RHEA:78871)
